(3,5-dichloro-2,4,6-trihydroxyphenyl)hexan-1-one + S-adenosyl-L-methionine = 1-(3,5-dichloro-2,6-dihydroxy-4-methoxyphenyl)hexan-1-one + S-adenosyl-L-homocysteine + H(+)
Rhea reaction RHEA:48396

Left side:
- (3,5-dichloro-2,4,6-trihydroxyphenyl)hexan-1-one [(3,5-dichloro-2,4,6-trihydroxyphenyl)hexan-1-one(1−)]: CHEBI:90398; formula C12H13Cl2O4, charge -1; SMILES CCCCCC(=O)c1c(O)c(Cl)c([O-])c(Cl)c1O
- S-adenosyl-L-methionine [S-adenosyl-L-methionine zwitterion]: CHEBI:59789; formula C15H23N6O5S, charge 1; SMILES C[S+](CC[C@H]([NH3+])C(=O)[O-])C[C@H]1O[C@@H](n2cnc3c(N)ncnc32)[C@H](O)[C@@H]1O
Right side:
- 1-(3,5-dichloro-2,6-dihydroxy-4-methoxyphenyl)hexan-1-one [1-(3,5-dichloro-2,6-dihydroxy-4-methoxyphenyl)hexan-1-one(1−)]: CHEBI:90397; formula C13H15Cl2O4, charge -1; SMILES CCCCCC(=O)c1c([O-])c(Cl)c(OC)c(Cl)c1O
- S-adenosyl-L-homocysteine [S-adenosyl-L-homocysteine zwitterion]: CHEBI:57856; formula C14H20N6O5S, charge 0; SMILES Nc1ncnc2c1ncn2[C@@H]1O[C@H](CSCC[C@H]([NH3+])C(=O)[O-])[C@@H](O)[C@H]1O
- H(+) [hydron]: CHEBI:15378; formula H, charge 1; SMILES [H+]
Reaction SMILES (left to right): CCCCCC(=O)C1=C(O)C(Cl)=C([O-])C(Cl)=C1O.C[S+](CC[C@H]([NH3+])C(=O)[O-])C[C@H]1O[C@@H](N2C=NC3=C2N=CN=C3N)[C@H](O)[C@@H]1O>>CCCCCC(=O)C1=C([O-])C(Cl)=C(OC)C(Cl)=C1O.NC1=NC=NC2=C1N=CN2[C@@H]1O[C@H](CSCC[C@H]([NH3+])C(=O)[O-])[C@@H](O)[C@H]1O.[H+]
Status: approved, chemically balanced.
Gene Ontology function: GO:0106268 3,5-dichloro-THPH methyl transferase activity

Enzymes curated in Swiss-Prot (6 proteins, 1 organisms):
- Dictyostelium discoideum (Social amoeba): omt10, O-methyltransferase 10 (Q54FP4); omt9, O-methyltransferase 9 (Q54GZ0); omt7, O-methyltransferase 7 (Q54S95); omt2, O-methyltransferase 2 (Q86HS9); omt4, O-methyltransferase 4 (Q86I40); dmtA, Des-methyl DIF-1 methyltransferase A (Q8T638; experimental; PMID:9446571)

Literature: PMID:9446571
